MNXR117473: RXN-12296.c

Reaction: (E)-4-hexen-3-one + H(+) + NADPH = hexan-3-one + NADP(+)
Mass and charge balanced.
Compounds:
- (E)-4-hexen-3-one (MNXM1368767; chebi:183229), C6H10O, charge 0, SMILES C/C=C/C(=O)CC
- H(+) (MNXM1; mnx:PROTON), H, charge 1, SMILES [H+]
- NADPH (MNXM738702; chebi:57783), C21H26N7O17P3, charge -4, SMILES NC(=O)C1=CN([C@@H]2O[C@H](COP(=O)([O-])OP(=O)([O-])OC[C@H]3O[C@@H](N4C=NC5=C4N=CN=C5N)[C@H](OP(=O)([O-])[O-])[C@@H]3O)[C@@H](O)[C@H]2O)C=CC1
- hexan-3-one (MNXM18357; chebi:89891), C6H12O, charge 0, SMILES CCCC(=O)CC
- NADP(+) (MNXM5; chebi:58349), C21H25N7O17P3, charge -3, SMILES NC(=O)C1=CC=C[N+]([C@@H]2O[C@H](COP(=O)([O-])OP(=O)([O-])OC[C@H]3O[C@@H](N4C=NC5=C4N=CN=C5N)[C@H](OP(=O)([O-])[O-])[C@@H]3O)[C@@H](O)[C@H]2O)=C1
EC numbers: 1.3.1; 1.3.1.-

The same reaction in each source database:
- MetaCyc RXN-12296: trans-4-hexen-3-one + NADPH + H+ => hexan-3-one + NADP+
- Rhea 66444: hexan-3-one + NADP(+) = (E)-4-hexen-3-one + NADPH + H(+)
- SABIO-RK 15382: H+ + NADPH + 4-Hexen-3-one = NADP+ + 3-Hexanone
- ModelSEED rxn22757 (RXN-12296.c): NADPH + H+ + (E)-2-hexen-4-one = NADP + 3-hexanone
- ModelSEED rxn22758 (RXN-12296.d): NADPH + H+ + (E)-2-hexen-4-one = NADP + 3-hexanone
